A human disease entry

## Pathogens
Nocardia brasiliensis
Nocardiopsis dassonvillei
Actinomadura madurae
Actinomadura welshii
Actinomadura pelletieri
Streptomyces somaliensis
Streptomyces kordofanensis

The disease described above: Actinomycetoma
KEGG disease H01451
Category: Bacterial infectious disease

Mycetoma is an infectious disease of skin and subcutaneous tissue. It can be caused by either bacteria (actinomycetoma) or fungi (eumycetoma ). It is endemic in tropical and subtropical regions, predominating between latitudes 15 degrees south and 30 degrees north, called mycetoma belt. Actinomycetoma is most commonly found in Latin America. Although Nocardia brasiliensis, Actinomadura madurae, Actinomadura pelletieri and Streptomyces somaliensis are the common causative organisms of actinomycetoma, the distribution of them shows strong geographic variation. The primary niche of these microorganisms is suggested to be the soil. The infection is thought to start subcutaneously after traumatic inoculation of these microorganisms.

## Classification
Human diseases in ICD-11 classification > 01 Certain infectious or parasitic diseases > Other bacterial diseases > 1C43  Actinomycetoma
Genome-based classification of infectious diseases > Bacterial infections > Infections caused by actinobacteria

## Comment
See also H02385 Eumycetoma and H00345 Nocardiosis.

## Cross-references
ICD-11: 1C43
MeSH: D008271

## References
Salinas-Carmona MC. Nocardia brasiliensis: from microbe to human and experimental infections. Microbes Infect 2:1373-81 (2000) doi:10.1016/S1286-4579(00)01291-0
Zijlstra EE et al. Mycetoma: a unique neglected tropical disease. Lancet Infect Dis 16:100-112 (2016) doi:10.1016/S1473-3099(15)00359-X
